Reaction: [(1->4)-beta-D-mannuronosyl](n) + GDP-alpha-D-mannuronate = [(1->4)-beta-D-mannuronosyl](n+1) + GDP
Not balanced or not checked.
Compounds:
- [(1->4)-beta-D-mannuronosyl](n) (MNXM1088796; rheaP:11270)
- GDP-alpha-D-mannuronate (MNXM732694; chebi:84886), C16H20N5O17P2, charge -3, SMILES NC1=NC2=C(N=CN2[C@@H]2O[C@H](COP(=O)([O-])OP(=O)([O-])O[C@H]3O[C@H](C(=O)[O-])[C@@H](O)[C@H](O)[C@@H]3O)[C@@H](O)[C@H]2O)C(=O)N1
- [(1->4)-beta-D-mannuronosyl](n+1) (MNXM1088800; rheaP:11686)
- GDP (MNXM1103285; chebi:58189), C10H12N5O11P2, charge -3, SMILES NC1=NC2=C(N=CN2[C@@H]2O[C@H](COP(=O)([O-])OP(=O)([O-])[O-])[C@@H](O)[C@H]2O)C(=O)N1

The same reaction in each source database:
- Rhea: [(1->4)-beta-D-mannuronosyl](n) + GDP-alpha-D-mannuronate = [(1->4)-beta-D-mannuronosyl](n+1) + GDP + H(+)

Names: mannuronan synthase
EC numbers: 2.4.1.33 (mannuronan synthase)
Source identifiers: Rhea 46876
MetaNetX MNXR168956
